Elowitz2000 - Repressilator (SBML model, repository matthiaskoenig/sbmlutils)

Organism: Escherichia coli
Publication: PMID 10659856
Annotated as: GO:0040029

Created with https://github.com/matthiaskoenig/sbmlutils.

Compartments: cell (size 1) GO:0005623

Species
- LacI protein: symbol PX; initial 0; UniProt P03023 lacI
- TetR protein: symbol PY; initial 0; UniProt P04483 tetR
- cI protein: symbol PZ; initial 0; UniProt P03034 cI
- LacI mRNA: symbol X; initial 0; CHEBI:33699; KEGG C00046; UniProt P03023 lacI
- TetR mRNA: symbol Y; initial 20; CHEBI:33699; KEGG C00046; UniProt P04483 tetR
- cI mRNA: symbol Z; initial 0; CHEBI:33699; KEGG C00046; UniProt P03034 cI

Reactions
1. degradation of LacI transcripts (degradation): LacI mRNA => (nothing)
   rate = kd_mRNA * X
   GO:0006402
2. degradation of TetR transcripts (degradation): TetR mRNA => (nothing)
   rate = kd_mRNA * Y
   GO:0006402
3. degradation of CI transcripts (degradation): cI mRNA => (nothing)
   rate = kd_mRNA * Z
   GO:0006402
4. translation of LacI (translation): (nothing) => LacI protein
   modifier: LacI mRNA (raises the rate)
   rate = k_tl * X
   GO:0006412
5. translation of TetR (translation): (nothing) => TetR protein
   modifier: TetR mRNA (raises the rate)
   rate = k_tl * Y
   GO:0006412
6. translation of CI (translation): (nothing) => cI protein
   modifier: cI mRNA (raises the rate)
   rate = k_tl * Z
   GO:0006412
7. degradation of LacI (degradation): LacI protein => (nothing)
   rate = kd_prot * PX
   GO:0030163
8. degradation of TetR (degradation): TetR protein => (nothing)
   rate = kd_prot * PY
   GO:0030163
9. degradation of CI (degradation): cI protein => (nothing)
   rate = kd_prot * PZ
   GO:0030163
10. transcription of LacI (transcription): (nothing) => LacI mRNA
   modifier: cI protein (lowers the rate)
   rate = a0_tr + a_tr * KM^n / (KM^n + PZ^n)
   GO:0006351
11. transcription of TetR (transcription): (nothing) => TetR mRNA
   modifier: LacI protein (lowers the rate)
   rate = a0_tr + a_tr * KM^n / (KM^n + PX^n)
   GO:0006351
12. transcription of CI (transcription): (nothing) => cI mRNA
   modifier: TetR protein (lowers the rate)
   rate = a0_tr + a_tr * KM^n / (KM^n + PY^n)
   GO:0006351

Rules and equations
- t_ave = tau_mRNA / ln(2)
- beta = tau_mRNA / tau_prot
- k_tl = eff / t_ave
- a_tr = (ps_a - ps_0) * 60
- a0_tr = ps_0 * 60
- kd_prot = ln(2) / tau_prot
- kd_mRNA = ln(2) / tau_mRNA
- alpha = a_tr * eff * tau_prot / (ln(2) * KM)
- alpha0 = a0_tr * eff * tau_prot / (ln(2) * KM)

Parameters
eff (translation efficiency) = 20; n = 2; KM = 40; tau_mRNA (mRNA half life) = 2; tau_prot (protein half life) = 10; ps_a (tps_active) = 0.5; ps_0 (tps_repr) = 0.0005